Pathway figure: AMPylation mediated disease progression
Paper: AMPylation: key roles in biological regulation across prokaryotes and eukaryotes. Xinyi Wang, et al. Front Cell Infect Microbiol. 2026 Jan 29;16(NA). PMC12894286, F2

Caption: AMPylation mediated disease progression. (A) Mutations in the HYPE gene lead to accumulation of AMP-modified BiP, which inhibits BiP activity, thereby impairing protein folding, disrupting protein homeostasis, and ultimately contributing to neurodegenerative disease onset; HYPE modifies αSyn through AMPylation, thereby inhibiting its fibrillation, converting some fibrils from twisted to parallel conformations, and reducing membrane permeability to small unilamellar vesicles (SUVs), thus suppressing Parkinson’s disease progression. (B) In the pathogenesis of chronic lymphocytic leukemia, HYPE plays a crucial role by regulating proteins in the actin pathway and RHO GTPase pathway through AMPylation. (C) Mutations in the HYPE gene lead to abnormal intracellular levels of AMPylated BiP, impairing the body’s ability to effectively regulate BiP activity under stress conditions. This affects the insulin-secreting function of pancreatic β-cells, resulting in diabetes onset during the neonatal/infant period
